One subsystem of iECUMN_1333, a genome-scale metabolic model of Escherichia coli UMN026: 22 reactions and 23 genes.

- L-Alanine + ATP + TRNA(Ala) → L-Alanyl-tRNA(Ala) + AMP + Diphosphate in the cytosol. Alanyl-tRNA synthetase (EC 6.1.1.7), encoded by alaS.
- L-Arginine + ATP + TRNA(Arg) → AMP + L-Arginyl-tRNA(Arg) + Diphosphate in the cytosol. Arginyl-tRNA synthetase (EC 6.1.1.19), encoded by argS.
- L-Aspartate + ATP + TRNA(Asp) → AMP + L-Aspartyl-tRNA(Asp) + Diphosphate in the cytosol. Aspartyl-tRNA synthetase (EC 6.1.1.12, 6.1.1.23), encoded by aspS.
- L-Asparagine + ATP + TRNA Asn → AMP + L-Asparaginyl-tRNA(Asn) + Diphosphate in the cytosol. Asparaginyl-tRNA synthetase (EC 6.1.1.22), encoded by asnS.
- ATP + L-Cysteine + TRNA(Cys) → AMP + L-Cysteinyl-tRNA(Cys) + Diphosphate in the cytosol. Cysteinyl-tRNA synthetase (EC 6.1.1.16, 6.1.1.15), encoded by cysS.
- ATP + L-Glutamine + TRNA(Gln) → AMP + L-Glutaminyl-tRNA(Gln) + Diphosphate in the cytosol. Glutaminyl-tRNA synthetase (EC 6.1.1.18), encoded by glnS.
- ATP + Glycine + TRNA(Gly) → AMP + Glycyl-tRNA(Gly) + Diphosphate in the cytosol. Glycyl-tRNA synthetase (EC 6.1.1.14), encoded by glyS and glyQ.
- ATP + L-Histidine + TRNA(His) → AMP + L-Histidyl-tRNA(His) + Diphosphate in the cytosol. Histidyl-tRNA synthetase (EC 6.1.1.21), encoded by hisS.
- ATP + L-Isoleucine + TRNA(Ile) → AMP + L-Isoleucyl-tRNA(Ile) + Diphosphate in the cytosol. Isoleucyl-tRNA synthetase (EC 6.1.1.5), encoded by ileS.
- ATP + L-Leucine + TRNA(Leu) → AMP + L-Leucyl-tRNA(Leu) + Diphosphate in the cytosol. Leucyl-tRNA synthetase (EC 6.1.1.4), encoded by leuS.
- ATP + L-Lysine + TRNA(Lys) → AMP + L-Lysine-tRNA (Lys) + Diphosphate in the cytosol. Lysyl-tRNA synthetase (EC 6.1.1.6), encoded by lysS.
- ATP + L-Methionine + TRNA(Met) → AMP + L-Methionyl-tRNA (Met) + Diphosphate in the cytosol. Methionyl-tRNA synthetase (EC 6.1.1.10), encoded by metG.
- 10-Formyltetrahydrofolate + L-Methionyl-tRNA (Met) → N-Formylmethionyl-tRNA + H+ + 5,6,7,8-Tetrahydrofolate in the cytosol. Methionyl-tRNA formyltransferase (EC 2.1.2.9), encoded by fmt.
- ATP + L-Phenylalanine + TRNA(Phe) → AMP + L-Phenylalanyl-tRNA(Phe) + Diphosphate in the cytosol. Phenylalanyl-tRNA synthetase (EC 6.1.1.20), encoded by pheT and pheS.
- ATP + L-Proline + TRNA(Pro) → AMP + Diphosphate + L-Prolyl-tRNA(Pro) in the cytosol. Prolyl-tRNA synthetase (EC 6.1.1.15), encoded by proS.
- ATP + L-Serine + TRNA(Ser) → AMP + Diphosphate + L-Seryl-tRNA(Ser) in the cytosol. Seryl-tRNA synthetase (EC 6.1.1.11), encoded by serS.
- ATP + L-Serine + TRNA(SeCys) → AMP + Diphosphate + L-Seryl-tRNA(Sec) in the cytosol. Seryl-tRNA synthetase (selenocystein) (EC 6.1.1.11), encoded by serS.
- Selenophosphate + L-Seryl-tRNA(Sec) → H+ + Phosphate + L-Selenocysteinyl-tRNA(Sec) in the cytosol. Selenocysteine synthase (EC 2.9.1.1), encoded by selA.
- ATP + L-Threonine + TRNA(Thr) → AMP + Diphosphate + L-Threonyl-tRNA(Thr) in the cytosol. Threonyl-tRNA synthetase (EC 6.1.1.3), encoded by thrS.
- ATP + TRNA(Tyr) + L-Tyrosine → AMP + Diphosphate + L-Tyrosyl-tRNA(Tyr) in the cytosol. Tyrosyl-tRNA synthetase (EC 6.1.1.1), encoded by tyrS.
- ATP + TRNA(Trp) + L-Tryptophan → AMP + Diphosphate + L-Tryptophanyl-tRNA(Trp) in the cytosol. Tryptophanyl-tRNA synthetase (EC 6.1.1.2), encoded by trpS.
- ATP + TRNA(Val) + L-Valine → AMP + Diphosphate + L-Valyl-tRNA(Val) in the cytosol. Valyl-tRNA synthetase (EC 6.1.1.9), encoded by valS.

Genes: alaS, argS, aspS, asnS, cysS, fmt, glnS, glyS, glyQ, hisS, ileS, leuS, lysS, metG, pheT, pheS, proS, selA, serS, thrS, tyrS, trpS, valS

Subsystem: tRNA Charging